Type: small molecule
Organism: Homo sapiens

Targets:
- [this small molecule] up-regulates the quantity of N-carbamoyl-L-aspartate(2-) (small molecule) as its precursor. PMID 28552578

Regulator: carbamoyl phosphate(2-)
Identifier: CHEBI:58228